Reaction: (R)-carnitine (MNXM1105737) + (9Z,12Z)-octadecadienoyl-CoA (MNXM735506) = CoA (MNXM727276) + O-linoleyl-L-carnitine (MNXM8847)
Mass and charge balanced.
Compounds:
- (R)-carnitine (MNXM1105737; chebi:16347), C7H15NO3, charge 0, SMILES C[N+](C)(C)C[C@H](O)CC(=O)[O-]
- (9Z,12Z)-octadecadienoyl-CoA (MNXM735506; chebi:57383), C39H62N7O17P3S, charge -4, SMILES CCCCC/C=C\C/C=C\CCCCCCCC(=O)SCCNC(=O)CCNC(=O)[C@H](O)C(C)(C)COP(=O)([O-])OP(=O)([O-])OC[C@H]1O[C@@H](N2C=NC3=C2N=CN=C3N)[C@H](O)[C@@H]1OP(=O)([O-])[O-]
- CoA (MNXM727276; chebi:57287), C21H32N7O16P3S, charge -4, SMILES CC(C)(COP(=O)([O-])OP(=O)([O-])OC[C@H]1O[C@@H](N2C=NC3=C2N=CN=C3N)[C@H](O)[C@@H]1OP(=O)([O-])[O-])[C@@H](O)C(=O)NCCC(=O)NCCS
- O-linoleyl-L-carnitine (MNXM8847; chebi:84098), C25H45NO4, charge 0, SMILES CCCCC/C=C\C/C=C\CCCCCCCC(=O)O[C@H](CC(=O)[O-])C[N+](C)(C)C

The same reaction in each source database:
- BiGG: Coenzyme A + Linoleyl carnitine = L-Carnitine + Linoleic coenzyme A
- BiGG: L-Carnitine + Linoleic coenzyme A = Coenzyme A + Linoleyl carnitine

Names: Carnitine O-palmitoyltransferase; Carnitine transferase; Palmitoyl-CoA:L-carnitine O-palmitoyltransferase Fatty acid metabolism; carnitine O-palmitoyltransferase
EC numbers: 2.3.1.21 (carnitine O-palmitoyltransferase)
Source identifiers: BiGG LNLCCPT1, BiGG LNLCCPT2, BiGG LNLCCPT2rbc, BiGG r0438, BiGG r0440
MetaNetX MNXR101105
